MNXR164582: reaction in the MetaNetX namespace

Reaction: ATP + an L-aspartyl-[tRNAAsx] = ADP + a 4-phosphooxy-L-aspartyl-[tRNAAsn]
Not balanced or not checked.

The same reaction in each source database:
- MetaCyc RXN-20080: ATP + an L-aspartyl-[tRNAAsn] => ADP + a 4-phosphooxy-L-aspartyl-[tRNAAsn]
